Sulfation of molybdenum: reactions of human microbiome metabolites

Source: MiMeDB, the Microbial Metabolites Database

Reactions (main precursor => main product)
molybdenum cofactor => L-Alanine; enzyme: Molybdenum cofactor sulfurase; found in 12 microbes, among them Aspergillus clavatus, Aspergillus fischeri, Aspergillus niger, Pyricularia oryzae, Botrytis cinerea, Aspergillus fumigatus, Aspergillus terreus, Chaetomium globosum, Aspergillus oryzae, Neurospora crassa, Aspergillus nidulans; source RHEA